Brain site-specific proteome changes in aging-related dementia.
Brain site-specific proteome changes in aging-related dementia. Arulmani Manavalan, et al. Exp Mol Med. 2013 Sep;45(9):e39. PMC3789264, Figure 8

Ingenuity Pathway Analysis (IPA)-derived neurodegenerative disease-specific network of isobaric tag for relative and absolute quantitation (iTRAQ)-identified differentially regulated proteomes of hippocampus (Hp), parietal cortex (pCx) and cerebellum (Cb) of Alzheimer's disease (AD) brains. IPA analysis identified a group of proteins modulated in aging demented brain and their potential interactive links in the context of various neurodegenerative diseases. The nine different pathways identified by IPA are as follows: (1) amyloid processing (APP, MAPT), (2) Huntington's disease signaling (GNB1, GLS), (3) axonal guidance signaling (DPYSL2, GNB1), (4) mitochondrial dysfunction (SOD2, APP, ATP5A1), (5) glycolysis/gluconeogenesis (ENO1, ALDOA, GAPDH), (6) clathrin-mediated endocytosis signaling (CLU, ALB), (7) protein kinase A signaling (HIST1H1D, HIST1H1E), (8) signaling Rho family GTPases (VIM, GNB1) and (9) phospholipase C signaling (AHNAK, GNB, MARCKS).

Possible Homo sapiens genes, matched automatically to the figure's text: APP, CDK5, AHNAK, CEND1, TNR, CLU, GNB1, UBC, GSK3B
